Phosphomevalonate kinase (gene PMVK, UniProt Q2KIU2, BMDBP00949)

Organism: Bos taurus
Type: enzyme
EC: 2.7.4.2
General function: Involved in ATP binding

Reactions
Adenosine triphosphate + Mevalonic acid-5P => ADP + 5-Diphosphomevalonic acid

Associated metabolites
ADP; Mevalonic acid-5P

Pathways
Isopentenyl diphosphate biosynthesis via mevalonate pathway; Isopentenyl diphosphate from (R)-mevalonate: step 2/3; Isoprenoid biosynthesis; Steroid Biosynthesis (SMP0087233)